Candidate Homo sapiens genes, from OCR of the figure and alias matching: ACE2, NLRP3, GSDMD, IL1B

Caption: Activation of NLRP3 inflammasome by SARS-CoV-2. SARS-CoV-2 infection occurs by binding of Spike glycoprotein with cell surface receptor ACE2 leading to viral internalization, followed by the release of nucleic acid, viral replication and synthesis of viral proteins. Infection of SARS-CoV-2 upregulates the NFkB pathway leading to increased expression and synthesis of NLRP3 and IL-1β. Viral proteins including S, N, E and viroporins interact with NLRP3 and facilitate inflammasome assembly via oligomerization, the interaction of NLRP3 with ASC and cleavage of caspas1 leading to maturation and release of IL-18 and IL-1β. Ion channels and ion flux are also involved in NLRP3 inflammasome activation. Mitochondrial ROS and lysosomal degradation further impart NLRP3 inflammasome activation.
Paper: NLRP3 inflammasome activation and SARS-CoV-2-mediated hyperinflammation, cytokine storm and neurological syndromes. Debashis Dutta, et al. Int J Physiol Pathophysiol Pharmacol. 2022;14(3):138-160. PMC9301183, F1
Pathway figure: NLRP3 inflammasome activation and SARS-CoV-2-mediated hyperinflammation, cytokine storm and neurological syndromes
